Cefoperazone Drug Metabolism Action Pathway (PW145377)

Organism: Homo sapiens
Category: Drug Action

Compounds and other labels in the diagram:
Cefoperazone